CCL11
Type: protein
Organism: Homo sapiens
Identifier: P51671
Protein name: Eotaxin

Curated causal relations that act on it:
- NfKb-p65/p50 (complex: NFKB1, RELA) increases the expression of CCL11 by transcriptional regulation (indirect).
  Evidence (PMID 16604092; Homo sapiens): Rosmarinic acid also inhibited TNF-alpha-induced phosphorylation and degradation of IkappaB-alpha, as well as nuclear translocation of NF-kappaB heterodimer induced by TNF-alpha. This suggests that rosmarinic acid downregulates the expression of CCL11 and CCR3 via the inhibition of NF-kappaB activation signaling.